Relations of Homo sapiens PANK1 in Comparative Toxicogenomics Database, through Pathway Commons
Gene-to-gene relations here were derived automatically, often by joining two papers through a shared chemical. They need not mean that one gene acts on the other.

PANK1 has its expression controlled by PIK3CA [PMID 20453058]; PPARA [PMID 19710929].
PANK1 is affected by 17beta-estradiol [PMID 19484750, 20106945]; 2-methylcholine [PMID 21179406]; 5-fluorouracil [PMID 16557594]; Arsenic [PMID 24525453]; FR900359 [PMID 37730182]; N(alpha)-methyl-L-tryptophan [PMID 31054353]; N-methyl-4-phenylpyridinium [PMID 24810058]; O-methyleugenol [PMID 32234424]; Silver [PMID 26014281]; adefovir pivoxil [PMID 25596134]; aflatoxin B1 [PMID 19770486, 27153756]; all-trans-retinoic acid [PMID 33167477]; aristolochic acid A [PMID 33212167]; azathioprine [PMID 22623647]; benzo[a]pyrene [PMID 27901495, 32234424]; cadmium dichloride [PMID 25596134]; chloroacetaldehyde [PMID 25596134]; cidofovir anhydrous [PMID 25596134]; cisplatin [PMID 25596134, 27392435]; copper(II) sulfate [PMID 19549813]; coumarin [PMID 35688186]; crocidolite asbestos [PMID 29523930]; cyclosporin A [PMID 20106945, 25562108, 25596134]; dioxygen [PMID 25596134]; ethyl methanesulfonate [PMID 23649840].
PANK1 is affected by fenofibrate [PMID 16707586, 25572481, 25596134]; formaldehyde [PMID 20655997, 23416264, 23649840]; ibuprofen [PMID 25596134]; ifosfamide [PMID 25596134]; indometacin [PMID 16984733]; ivermectin [PMID 32959892]; methyl methanesulfonate [PMID 23649840]; methylarsonous acid [PMID 23487506]; nickel atom [PMID 24768652, 25583101]; paracetamol [PMID 29067470, 33387578]; perflubutane [PMID 23567314]; pirinixic acid [PMID 19710929]; quercetin [PMID 21632981]; sunitinib [PMID 31533062]; urethane [PMID 28818685]; valproic acid [PMID 17963808, 21427059, 23179753, 25979313, 27188386, 28001369 and 1 more]; zoledronic acid [PMID 24714768, 25596134].